Organisms with evidence: Bacillus subtilis subsp. subtilis str. 168, Escherichia coli str. K-12 substr. MG1655, Staphylococcus aureus, Bacillus spizizenii str. W23, Escherichia coli
Source: MetaCyc
The source copy stores no step order; order and directions below are inferred from shared metabolites.

Reaction steps:
1. UDP-N-acetyl-α-D-glucosamine + di-trans,octa-cis-undecaprenyl phosphate => N-acetyl-α-D-glucosaminyldiphospho-ditrans,octacis-undecaprenol + UMP (EC 2.7.8.33)
   enzyme: UDP-N-acetylglucosamine—undecaprenyl-phosphate N-acetylglucosaminephosphotransferase [Bacillus subtilis], encoded by tagO (BSU35530); inhibited by a tunicamycin; located in plasma membrane (sensu Gram-positive Bacteria)
   enzyme: UDP-N-acetylglucosamine—undecaprenyl-phosphate N-acetylglucosaminephosphotransferase [Escherichia coli], encoded by rfe (b3784); cofactors: Mg2+; activated by CHAPS; inhibited by a tunicamycin; located in inner membrane (sensu Gram-negative Bacteria), cell wall (sensu Gram-negative Bacteria)
   enzyme: UDP-N-acetylglucosamine—undecaprenyl-phosphate N-acetylglucosaminephosphotransferase [Staphylococcus aureus], encoded by tarO (X5EH87); inhibited by a tunicamycin
   enzyme: undecaprenyl-phosphate N-acetylglucosaminyl 1-phosphate transferase [Bacillus subtilis], encoded by tarO (Q3V4K4); inhibited by a tunicamycin
   enzyme: UDP-N-acetylglucosamine—undecaprenyl-phosphate N-acetylglucosaminephosphotransferase, gene not recorded
   enzyme: UDP-N-acetylglucosamine-undecaprenyl-phosphate N-acetylglucosaminephosphotransferase [Escherichia coli], encoded by wecA
2. dTDP-β-L-rhamnose + N-acetyl-α-D-glucosaminyldiphospho-ditrans,octacis-undecaprenol => beta-L-Rha-(1->4)-alpha-D-GlcNAc-PP-Und + dTDP + H+ (EC 2.4.1.-)
   enzyme: dTDP-L-rhamnose:alpha-D-GlcNAc-PP-Und beta-(1,4)-rhamnosyltransferase, gene not recorded
3. UDP-N-acetyl-α-D-glucosamine + beta-L-Rha-(1->4)-alpha-D-GlcNAc-PP-Und => UDP + beta-D-GlcNAc-(1->3)-beta-L-Rha-(1->4)-alpha-D-GlcNAc-PP-Und + H+ (EC 2.4.1.-)
   enzyme: UDP-GlcNAc:beta-L-Rha-(1,4)-alpha-D-GlcNAc-PP-Und beta-(1,3)-N-acetyl-D-glucosaminyltransferase, gene not recorded
4. phosphoenolpyruvate + beta-D-GlcNAc-(1->3)-beta-L-Rha-(1->4)-alpha-D-GlcNAc-PP-Und => beta-D-GlcNAc46Pyr-(1->3)-beta-L-Rha-(1->4)-alpha-D-GlcNAc-PP-Und + phosphate (EC 2.5.1.-)
   enzyme: PEP:beta-D-GlcNAc-(1,3)-beta-L-Rha-(1,4)-alpha-D-GlcNAc-PP-Und pyruvoyltransferase, gene not recorded
5. beta-D-GlcNAc46Pyr-(1->3)-beta-L-Rha-(1->4)-alpha-D-GlcNAc-PP-Und + H+ [out] => beta-D-GlcNAc46Pyr-(1->3)-beta-L-Rha-(1->4)-alpha-D-GlcNAc-PP-Und [out] + H+
   enzyme: Escherichia coli O:149 antigen repeat unit flippase, gene not recorded
6. 2 beta-D-GlcNAc46Pyr-(1->3)-beta-L-Rha-(1->4)-alpha-D-GlcNAc-PP-Und => Escherichia coli serotype O:149 O antigen + di-trans,octa-cis-undecaprenyl diphosphate + H+ (EC 2.4.99.-)
   enzyme: Escherichia coli O:149 antigen polymerase, gene not recorded
   follows step 4

Genes (4): tagO, rfe, tarO, wecA

The pathway described above is: Escherichia coli serotype O:149/Shigella boydii serotype O1 O antigen biosynthesis

Identifier: PWY-8253
Synonyms: Shigella serotype B1 O antigen biosynthesis
Pathway class: O-Antigen Biosynthesis
Expected taxonomic range: Gammaproteobacteria
